EC 3.4.11.1: leucyl aminopeptidase (BRENDA) (part 4 of 19)
Reaction: release of an N-terminal amino acid, Xaa-/-Yaa-, in which Xaa is preferably Leu, but may be other amino acids including Pro although not Arg or Lys, and Yaa may be Pro. Amino acid amides and methyl esters are also readily hydrolysed, but rates on arylamides are exceedingly low

Substrates and products (continued):
- L-Leu 7-amido-4-methylcoumarin + H2O -> L-Leu + 7-amino-4-methylcoumarin; Homo sapiens, Danio rerio, Pseudoalteromonas telluritireducens, Pseudoalteromonas telluritireducens DSM 16098, Leishmania major, Trypanosoma brucei brucei, Trypanosoma cruzi marinkellei [Park 2014, Zhang 2018a, Timm 2017]
- L-Leu 7-amido-4-methylcoumarin + H2O -> L-Leu + 7-amino-4-methylcoumarin (best substrate); Schistosoma mansoni [Maggioli 2018]
- L-Leu 7-amido-4-methylcoumarin + H2O -> L-Leu + 7-amino-4-methylcoumarin (fluorogenic substrate assay); Schistosoma mansoni [Maggioli 2018]
- L-Leu beta-naphthylamide + H2O -> L-Leu + beta-naphthylamine; Crassostrea gigas [Donald 2003]
- L-Leu methyl ester -> ?; Vibrio proteolyticus [Prescott 1976]
- L-Leu-2-naphthylamide + H2O -> L-Leu + 2-naphthylamine; Vibrio proteolyticus, Bos taurus [Prescott 1976, Hanson 1976]
- L-Leu-4-(phenylazo)phenylamide + H2O -> L-Leu + 4-(phenylazo)phenylamine; Melissa officinalis [Korenova 2007]
- L-Leu-4-nitroanilide + H2O -> L-Leu + 4-nitroaniline; Bos taurus, Sus scrofa, Setaria cervi, Arabidopsis thaliana, Solanum lycopersicum, Desulfurococcus amylolyticus, Desulfurococcus amylolyticus DSM 18924, Burkholderia pseudomallei, Burkholderia pseudomallei NCTC 13178, Vibrio proteolyticus, Clonorchis sinensis, Pseudomonas aeruginosa, Pseudomonas aeruginosa ATCC 15692, Pseudomonas aeruginosa 1C, Pseudomonas aeruginosa PRS 101, Pseudomonas aeruginosa DSM 22644, Pseudomonas aeruginosa CIP 104116, Pseudomonas aeruginosa LMG 12228, Pseudomonas aeruginosa JCM 14847 [Ogata 1996, Grembecka 2003, Pokharel 2006, Walling 2004, Boulila-Zoghlami 2011, Slutskaya 2012, Liew 2013, Scranton 2012, Hernandez-Moreno 2015, Kang 2012, Zhao 2018]
- L-Leu-4-nitroanilide + H2O -> L-Leu + 4-nitroaniline (pre-LAP); Solanum tuberosum [Walling 2004]
- L-Leu-4-nitroanilide + H2O -> L-leucine + 4-nitroaniline; Thermotoga maritima, Thermotoga maritima DSM 3109 [Ratnayake 2003]
- L-Leu-7-amido-4-methylcoumarin + H2O -> 7-amino-4-methylcoumarin + L-Leu; Fasciola gigantica [Changklungmoa 2012]
- L-Leu-7-amido-4-methylcoumarin + H2O -> L-Leu + 7-amino-4-methylcoumarin; Trypanosoma cruzi, Staphylococcus aureus, Clonorchis sinensis, Mycoplasma hyopneumoniae [Cadavid-Restrepo 2011, Carroll 2013, Deng 2012, Jarocki 2015]
- L-Leu-7-amido-4-methylcoumarin + H2O -> L-Leu + 7-amino-4-methylcoumarin (100% activity, LAP protein demonstrates preferential substrate specificity for Leu-7-amido-4-methylcoumarin); Paragonimus westermani [Song 2008]
- L-Leu-7-amido-4-methylcoumarin + H2O -> L-Leu + 7-amino-4-methylcoumarin (best substrate); Encephalitozoon cuniculi, Encephalitozoon hellem [Millership 2002]
- L-Leu-7-amido-4-methylcoumarin + H2O -> L-Leu + 7-amino-4-methylcoumarin (best synthetic substrate); Leishmania donovani, Leishmania major, Leishmania amazonensis [Morty 2002]
- L-Leu-7-amido-4-trifluoro-methylcoumarin + H2O -> L-Leu + 7-amino-4-trifluoromethylcoumarin; Schistosoma mansoni [Abouel-Nour 2005]
- L-Leu-benzyl ester + H2O -> L-Leu + benzylalcohol; Sus scrofa [Delange 1971]
- L-Leu-Gly + H2O -> L-Leu + Gly; Vibrio proteolyticus, Lactobacillus acidophilus, Solanum lycopersicum [Prescott 1976, Machuga 1984, Gu 2002]
- L-Leu-hydrazide -> ?; Bos taurus [Hanson 1976]
- L-Leu-L-Arg + H2O -> L-Leu + L-Arg; Solanum lycopersicum [Gu 2002]
- L-Leu-L-Asn + H2O -> L-Leu + L-Asn; Solanum lycopersicum [Gu 2002]
- L-Leu-L-Asp + H2O -> L-Leu + L-Asp (low activity); Solanum lycopersicum [Gu 2002]
- L-Leu-L-Leu + H2O -> L-Leu + L-Leu; Solanum lycopersicum [Gu 2002]
- L-Leu-L-Met + H2O -> L-Leu + L-Met; Solanum lycopersicum [Gu 2002]
- L-Leu-L-Phe + H2O -> L-Leu + L-Phe; Solanum lycopersicum [Gu 2002]
- L-Leu-L-Ser + H2O -> L-Leu + L-Ser; Solanum lycopersicum [Gu 2002]
- L-Leu-L-Tyr + H2O -> L-Leu + L-Tyr; Solanum lycopersicum [Gu 2002]
- L-Leu-p-nitroanilide + H2O -> L-Leu + p-nitroaniline; Thunnus orientalis, Homo sapiens, Vibrio cholerae [Parra 2007, Alasbahi 2008, Lutfullah 2009]
- L-Leu-p-nitroanilide + H2O -> L-leucine + p-nitroaniline; Lingulodinium polyedra, Homo sapiens, Bacillus sp. (in: Bacteria), Bacillus sp. (in: Bacteria) N2 [Sankievicz 1999, Kumagai 1991, Lee 1998]
- L-Leu-p-nitroanilide + H2O -> L-leucine + p-nitroaniline (Leu substituted by Ala, Gly, Lys); Gallus gallus [Ichishima 1989]
- L-Leu-p-nitroanilide + H2O -> L-leucine + p-nitroaniline (no hydrolysis); Homo sapiens [Kohno 1986]
- L-Leu-p-nitroanilide + H2O -> L-leucine + p-nitroaniline (substituted anilides, e.g. o-, m- or p-aminobenzenesulfonic acid, o- or m-anisidine, m- or p-aminobenzenesulfonylfluoride); Bos taurus [Taylor 1981]
- L-Leu-p-nitroanilide + H2O -> L-leucine + p-nitroaniline (very slow hydrolysis); Acinetobacter calcoaceticus, Homo sapiens [Ludewig 1987, Kohno 1985]
- L-Leu-phenylazophenylamide -> ?; Bos taurus [Hanson 1976]
- L-leucine 4-nitroanilide + H2O -> L-leucine + 4-nitroaniline; Pyrococcus horikoshii, Pyrococcus horikoshii OT-3, Homo sapiens [Dura 2005, Wu 2019]
- L-leucine 4-nitroanilide + H2O -> leucine + 4-nitroaniline; Pyrococcus horikoshii, Pyrococcus horikoshii OT-3 [Russo 2004]
- L-leucine amide + H2O -> L-leucine + NH3; Sus scrofa, Vibrio proteolyticus, Acinetobacter calcoaceticus, Homo sapiens, Bos taurus, Pseudomonas aeruginosa, Acinetobacter calcoaceticus 69-V [Delange 1971, Prescott 1976, Ludewig 1987, Kohno 1986, Kohno 1985, Hanson 1976, Fricke 1993]
- L-leucine hydrazide + H2O -> L-leucine + azide; Acinetobacter calcoaceticus, Pseudomonas aeruginosa, Acinetobacter calcoaceticus 69-V [Ludewig 1987, Fricke 1993]
- L-leucine-4-methylcoumarin-7-amide + H2O -> L-leucine + 7-amino-4-methylcoumarin; Toxoplasma gondii, Toxoplasma gondii RH [Jia 2010]
- L-leucine-4-methylcoumaryl-7-amide + H2O -> L-leucine + 7-amino-4-methylcoumarin; Haemaphysalis longicornis, Cryptosporidium parvum, Cryptosporidium parvum Iowa II, Eisenia fetida [Hatta 2006, Kang 2011, Chen 2011]
- L-leucine-4-methylcoumaryl-7-amide + H2O -> L-leucine + 7-amino-4-methylcoumarine; Sus scrofa, Plasmodium falciparum, Schistosoma mansoni, Babesia gibsoni [Huang 2009, Maric 2009, Rinaldi 2009, Jia 2009]
- L-leucine-4-methylcoumaryl-7-amide + H2O -> L-leucine + 7-amino-4-methylcoumarine (best synthetic substrate); Plasmodium vivax [Lee 2010]
- L-leucine-4-nitroanilide + H2O -> L-leucine + 4-nitroaniline; Lingulodinium polyedra, Gallus gallus, Sus scrofa, Aspergillus oryzae, Aspergillus oryzae RIB 40, Actinidia deliciosa [Sankievicz 1999, Rueda 2007, Huang 2009, Yoon 2011, Matsushita-Morita 2011, Premarathne 2010]
- L-leucine-7-amido-4-methylcoumarin + H2O -> L-leucine + 7-amino-4-methylcoumarin; Homo sapiens, Fasciola hepatica [Georgiadou 2010, Maggioli 2011, Papakyriakou 2015]
- L-leucine-p-nitroanilide + H2O -> L-Leu + p-nitroaniline; Bos taurus [Albrecht 2006]
- L-leucine-p-nitroanilide + H2O -> L-leucine + p-nitroaniline; Pseudomonas aeruginosa, Oryza sativa [Cahan 2001, Mishra 2006]
- L-leucinhydrazide + H2O -> L-leucine + H2NNH2; Acinetobacter calcoaceticus [Ludewig 1987]
- L-leucyl-2-naphthylamide + H2O -> L-leucine + 2-naphthylamine; Sparus aurata, Telchin licus licus [Dopido 2004, Valencia 2014]
- L-leucyl-4-nitroanilide + H2O -> L-leucine + 4-nitroaniline; Solanum tuberosum [Vujcic 2010]
- L-leucyl-7-amido-4-methylcoumarin + H2O -> L-leucine + 7-amino-4-methylcoumarin; Mus musculus, Plasmodium falciparum, Homo sapiens [Yamazaki 2004, Gardiner 2006, Fruci 2006]
- L-leucyl-7-amido-4-methylcoumarin + H2O -> L-leucine + 7-amino-4-methylcoumarin (ERAP1 preferentially hydrolyzes Leu-aminoacyl-aminomethylcoumarin); Homo sapiens [Fruci 2006]
- L-leucyl-7-amido-4-methylcoumarin + H2O -> L-leucine + 7-amino-4-methylcoumarin (best substrate); Schistosoma mansoni, Schistosoma japonicum [McCarthy 2004]
- L-leucyl-7-amido-4-methylcoumarin + H2O -> L-leucine + 7-amino-4-methylcoumarin (moderate activity); Acanthamoeba castellanii [Lee 2015]
- L-leucyl-7-amido-4-methylcoumarin + H2O -> L-leucine + 7-amino-4-methylcoumarin (preferred substrate); Pagrus major [Wu 2008]
- L-leucylamide + H2O -> L-leucine + NH3; Sus scrofa [Laslo 2009]
- L-leucylglycine + H2O -> L-leucine + glycine; Acinetobacter calcoaceticus, Pseudomonas aeruginosa [Ludewig 1987, Fricke 1993]
- L-Lys-4-nitroanilide + H2O -> L-Lys + 4-nitroaniline; Clonorchis sinensis [Kang 2012]
- L-Lys-4-nitroanilide + H2O -> L-lysine + 4-nitroaniline (hydrolyzes L-Lys-4-nitroanilide with efficiency comparable to that of L-Leu-4-nitroanilide); Thermotoga maritima, Thermotoga maritima DSM 3109 [Ratnayake 2003]
- L-lysine-4-methylcoumaryl-7-amide + H2O -> L-lysine + 7-amino-4-methylcoumarin; Haemaphysalis longicornis, Cryptosporidium parvum, Cryptosporidium parvum Iowa II [Hatta 2006, Kang 2011]
- L-lysine-4-nitroanilide + H2O -> L-lysine + 4-nitroaniline (24.5% activity in comparison to L-leucine-4-nitroanilide); Aspergillus oryzae, Aspergillus oryzae RIB 40 [Matsushita-Morita 2011]
- L-lysyl-4-nitroanilide + H2O -> L-lysine + 4-nitroaniline; Solanum tuberosum [Vujcic 2010]
- L-lysyl-7-amido-4-methylcoumarin + H2O -> L-lysine + 7-amino-4-methylcoumarin (ERAP2 preferentially hydrolyzes Arg-aminomethylcoumarin and Lys-aminomethylcoumarin); Homo sapiens [Fruci 2006]
- L-Met 7-amido-4-methylcoumarin + H2O -> L-Met + 7-amino-4-methylcoumarin (moderate activity); Schistosoma mansoni [Maggioli 2018]
- L-Met-4-nitroanilide + H2O -> L-Met + 4-nitroaniline; Solanum lycopersicum, Clonorchis sinensis [Walling 2004, Boulila-Zoghlami 2011, Kang 2012]
- L-Met-4-nitroanilide + H2O -> L-Met + 4-nitroaniline (pre-LAP); Solanum tuberosum [Walling 2004]
- L-Met-7-amido-4-methylcoumarin + H2O -> L-Met + 7-amino-4-methylcoumarin; Leishmania donovani, Leishmania major, Leishmania amazonensis, Mycoplasma hyopneumoniae [Morty 2002, Jarocki 2015]
- L-Met-7-amido-4-methylcoumarin + H2O -> L-Met + 7-amino-4-methylcoumarin (no activity with Z-Met-7-amido-4-methylcoumarin); Encephalitozoon cuniculi, Encephalitozoon hellem [Millership 2002]
- L-Met-Gly + H2O -> L-Met + Gly; Bos taurus [Cappiello 2004]
- L-Met-L-Leu + H2O -> L-Met + L-Leu; Solanum lycopersicum [Gu 2002]
- L-methionine 4-nitroanilide + H2O -> L-methionine + 4-nitroaniline (26.3% of the activity compared to Leu-4-nitroanilide); Pyrococcus horikoshii, Pyrococcus horikoshii OT-3 [Dura 2005]
- L-methionine 4-nitroanilide + H2O -> L-methionine + 4-nitroaniline (about 25% of the activity compared to Leu-4-nitroanilide); Pyrococcus horikoshii, Pyrococcus horikoshii OT-3 [Russo 2004]
- L-methionine-4-methylcoumaryl-7-amide + H2O -> L-methionine + 7-amino-4-methylcoumarin; Haemaphysalis longicornis, Cryptosporidium parvum, Cryptosporidium parvum Iowa II [Hatta 2006, Kang 2011]
- L-methionine-4-nitroanilide + H2O -> L-methionine + 4-nitroaniline (29.6% activity in comparison to L-leucine-4-nitroanilide); Aspergillus oryzae, Aspergillus oryzae RIB 40 [Matsushita-Morita 2011]
- L-methionyl-4-nitroanilide + H2O -> L-methionine + 4-nitroaniline; Solanum tuberosum [Vujcic 2010]
- L-methionyl-7-amido-4-methylcoumarin + H2O -> L-methionine + 7-amino-4-methylcoumarin (high activity); Acanthamoeba castellanii [Lee 2015]
- L-Phe 7-amido-4-methylcoumarin + H2O -> L-Phe + 7-amino-4-methylcoumarin (low activity); Schistosoma mansoni [Maggioli 2018]
- L-Phe-4-nitroanilide + H2O -> L-Phe + 4-nitroaniline; Clonorchis sinensis [Kang 2012]
- L-Phe-7-amido-4-methylcoumarin + H2O -> L-Phe + 7-amino-4-methylcoumarin; Mycoplasma hyopneumoniae [Jarocki 2015]
- L-Phe-7-amido-4-methylcoumarin + H2O -> L-Phe + 7-amino-4-methylcoumarin (low activity); Encephalitozoon cuniculi, Encephalitozoon hellem [Millership 2002]
- L-Phe-L-Leu + H2O -> L-Phe + L-Leu; Solanum lycopersicum [Gu 2002]
- L-phenylalanine-4-methylcoumarin-7-amide + H2O -> L-phenylalanine + 7-amino-4-methylcoumarin; Toxoplasma gondii, Toxoplasma gondii RH [Jia 2010]
- L-phenylalanine-4-methylcoumaryl-7-amide + H2O -> L-phenylalanine + 7-amino-4-methylcoumarin; Haemaphysalis longicornis, Cryptosporidium parvum, Cryptosporidium parvum Iowa II [Hatta 2006, Kang 2011]
- L-phenylalanine-4-methylcoumaryl-7-amide + H2O -> L-phenylalanine + 7-amino-4-methylcoumarine; Babesia gibsoni [Jia 2009]
- L-phenylalanine-4-nitroanilide + H2O -> L-phenylalanine + 4-nitroaniline (38.8% activity in comparison to L-leucine-4-nitroanilide); Aspergillus oryzae, Aspergillus oryzae RIB 40 [Matsushita-Morita 2011]
- L-Pro-4-nitroanilide + H2O -> L-Pro + 4-nitroaniline; Clonorchis sinensis [Kang 2012]
- L-Pro-4-nitroanilide + H2O -> L-proline + 4-nitroaniline (very low activity); Thermotoga maritima, Thermotoga maritima DSM 3109 [Ratnayake 2003]
- L-Pro-L-Leu + H2O -> L-Pro + L-Leu; Solanum lycopersicum [Gu 2002]
- L-proline-4-methylcoumarin-7-amide + H2O -> L-proline + 7-amino-4-methylcoumarin; Toxoplasma gondii, Toxoplasma gondii RH [Jia 2010]
- L-proline-4-methylcoumaryl-7-amide + H2O -> L-proline + 7-amino-4-methylcoumarin (1.3% activity in comparison to L-leucine-4-methyl-coumaryl-7-amide); Eisenia fetida [Chen 2011]
- L-proline-4-methylcoumaryl-7-amide + H2O -> L-proline + 7-amino-4-methylcoumarine; Babesia gibsoni [Jia 2009]
- L-prolyl-7-amido-4-methylcoumarin + H2O -> L-proline + 7-amino-4-methylcoumarin; Schistosoma mansoni, Schistosoma japonicum [McCarthy 2004]
- L-Ser-Gly + H2O -> L-Ser + Gly; Bos taurus [Cappiello 2004]
- L-Thr 7-amido-4-methylcoumarin + H2O -> L-Thr + 7-amino-4-methylcoumarin (low activity); Schistosoma mansoni [Maggioli 2018]
- L-Thr-4-nitroanilide + H2O -> L-Thr + 4-nitroaniline; Clonorchis sinensis [Kang 2012]
- L-Thr-L-Leu + H2O -> L-Thr + L-Leu; Solanum lycopersicum [Gu 2002]
- L-Trp-7-amido-4-methylcoumarin + H2O -> L-Trp + 7-amino-4-methylcoumarin (low activity); Leishmania donovani, Leishmania major, Leishmania amazonensis [Morty 2002]
- L-Trp-L-Leu + H2O -> L-Trp + L-Leu; Solanum lycopersicum [Gu 2002]
- L-Tyr 7-amido-4-methylcoumarin + H2O -> L-Tyr + 7-amino-4-methylcoumarin (lower activity); Schistosoma mansoni [Maggioli 2018]
- L-Tyr-7-amido-4-methylcoumarin + H2O -> L-Tyr + 7-amino-4-methylcoumarin (6.4% activity compared to L-Leu-7-amido-4-methylcoumarin); Paragonimus westermani [Song 2008]
- L-Tyr-L-Leu + H2O -> L-Tyr + L-Leu; Solanum lycopersicum [Gu 2002]
- L-tyrosine-4-methylcoumaryl-7-amide + H2O -> L-tyrosine + 7-amino-4-methylcoumarin (8.5% activity in comparison to L-leucine-4-methyl-coumaryl-7-amide); Eisenia fetida [Chen 2011]
- L-tyrosine-4-methylcoumaryl-7-amide + H2O -> L-tyrosine + 7-amino-4-methylcoumarine (20% activity compared to L-leucyl-4-methylcoumaryl-7-amide); Plasmodium vivax [Lee 2010]
- L-tyrosyl-7-amido-4-methylcoumarin + H2O -> L-tyrosine + 7-amino-4-methylcoumarin; Schistosoma mansoni, Schistosoma japonicum [McCarthy 2004]
- L-tyrosyl-7-amido-4-methylcoumarin + H2O -> L-tyrosine + 7-amino-4-methylcoumarin (7.4% activity compared to L-leucyl-7-amido-4-methylcoumarin); Pagrus major [Wu 2008]
- L-Val-4-nitroanilide + H2O -> L-Val + 4-nitroaniline; Solanum lycopersicum, Clonorchis sinensis [Walling 2004, Kang 2012]
- L-Val-7-amido-4-methylcoumarin + H2O -> L-Val + 7-amino-4-methylcoumarin (enzyme shows only weak activity with this substrate); Mycoplasma hyopneumoniae [Jarocki 2015]
- L-Val-L-Leu + H2O -> L-Val + L-Leu; Solanum lycopersicum [Gu 2002]
- L-valine-4-methylcoumaryl-7-amide + H2O -> L-valine + 7-amino-4-methylcoumarin (2.3% activity in comparison to L-leucine-4-methyl-coumaryl-7-amide); Eisenia fetida [Chen 2011]
- Leu 4-nitroanilide + H2O -> Leu + 4-nitroaniline; Aspergillus sojae, Aspergillus sojae GIM3.30 [Huang 2015]
- Leu-2-naphthylamide + H2O -> Leu + 2-naphthylamine; Sus scrofa [Straeter 2004a]
- Leu-2-naphthylamide + H2O -> leucine + 2-naphthylamine; Legionella pneumophila, Arabidopsis thaliana, Solanum lycopersicum [Conlan 1986, Bartling 1994, Gu 1999]
- Leu-2-naphthylamide + H2O -> leucine + 2-naphthylamine (Leu replaced by Met, Phe); Streptomyces rimosus [Vitale 1986]
- Leu-4-methylcoumaryl-7-amide + H2O -> Leu + 7-amino-4-methyl-coumarin; Arabidopsis thaliana [Waditee-Sirisattha 2011]
- Leu-4-methylcoumaryl-7-amide + H2O -> Leu + 7-amino-4-methylcoumarin; Plasmodium falciparum, Plasmodium falciparum M17 [Stack 2007]
- Leu-4-nitroanilide + H2O -> L-leucine + 4-nitroaniline; Setaria cervi, Lactococcus lactis subsp. lactis [Pokharel 2008, Ye 2011]

References:
[Ogata 1996] Ogata, K.; Ohno, R.; Morioka, S.; Terao, K. Further study on association of 5SrRNA-L5 protein complex and methionyl-tRNA to methionyl-tRNA synthetase in the macromolecular aminoacyl-tRNA synthetase complex (1996), J. Biochem., 120, 869-880.
[Delange 1971] Delange, R.J.; Smith, E.L. Leucine aminopeptidase and other N-terminal exopeptidases (1971), The Enzymes, 2nd Ed. (Boyer, P. D. , Lardy, H. , Myrbäck, K. , eds. ), 3, 81-118.
[Prescott 1976] Prescott, J.M.; Wilkes, S.H. Aeromonas aminopeptidase (1976), Methods Enzymol., 45, 530-543.
[Ichishima 1989] Ichishima, E.; Yamagata, Y.; Chiba, H.; Sawaguchi, K.; Tanaka, T. Soluble and bound forms of aminopeptidase in hen's egg yolk (1989), Agric. Biol. Chem., 53, 1867-1872.
[Ludewig 1987] Ludewig, M.; Fricke, B.; Aurich, H. Leucine aminopeptidase in intracytoplasmic membranes of Acinetobacter calcoaceticus (1987), J. Basic Microbiol., 27, 557-563.
[Conlan 1986] Conlan, J.W.; Baskerville, A.; Ashworth, L.A.E. Separation of Legionella pneumophila proteases and purification of a protease which produces lesions like those of Legionnaires' disease in guinea pig lung (1986), J. Gen. Microbiol., 132, 1565-1574.
[Kohno 1986] Kohno, H.; Kanda, S.; Kanno, T. Immunoaffininty purification and characterization of leucine aminopeptidase from human liver (1986), J. Biol. Chem., 61, 10744-10748.
[Vitale 1986] Vitale, L.; Renko, M.; Lenarcic, B.; Turk, V.; Pokorny, M. Streptomyces rimosus extracellular proteases (1986), Appl. Microbiol. Biotechnol., 23, 449-455.
[Kohno 1985] Kohno, H.; Kanno, T. Properties and activities of aminopeptidases in normal and mitogen-stimulated human lymphocytes (1985), Biochem. J., 226, 59-65.
[Machuga 1984] Machuga, E.J.; Ives, D.H. Isolation and characterization of an aminopeptidase from Lactobacillus acidophilus (1984), Biochim. Biophys. Acta, 789, 26-36.
[Taylor 1981] Taylor, A.; Tisdell, F.E.; Carpenter, F.H. Leucine aminopeptidase (bovine lense): Synthesis and kinetic properties of ortho-, meta-, and para-substituted leucyl-anilides (1981), Arch. Biochem. Biophys., 210, 90-97.
[Hanson 1976] Hanson, H.; Frohne, M. Crystalline leucine aminopeptidase from lens (1976), Methods Enzymol., 45, 504-521.
[Bartling 1994] Bartling, D.; Nosek, J. Molecular and immunological characterization of leucine aminopeptidase in Arabidopsis thaliana: A new antibody suggests a semi-constitutive regulation of aphylogenetically old enzyme (1994), Plant Sci., 9, 199-209.
[Gu 1999] Gu, Y.Q.; Holzer, F.M.; Walling, L. Overexpression, purification and biochemical characterization of the wound-induced leucine aminopeptidase of tomato (1999), Eur. J. Biochem., 263, 726-735.
[Sankievicz 1999] Sankievicz, D.; Colepicolo, P. A new member of the leucyl aminopeptidase family purified and identified from a marine unicellular algae (1999), Biochem. Biophys. Res. Commun., 262, 557-561.
[Kumagai 1991] Kumagai, Y.; Watanabe, Y.; Fujimoto, Y. Purification and characterization of leucine-specific aminopeptidase from the soluble fraction of human placenta (1991), Biochem. Med. Metab. Biol., 46, 110-118.
[Lee 1998] Lee, G.D.; Chun, S.S.; Kho, Y.H.; Chun, H.K. Purification and properties of an extracellular leucine aminopeptidase from the Bacillus sp. N2 (1998), J. Appl. Microbiol., 84, 561-566.
[Cappiello 2004] Cappiello, M.; Lazzarotti, A.; Buono, F.; Scaloni, A.; D'ambrosio, C.; Amodeo, P.; Mendez, B.L.; Pelosi, P.; Del Corso, A.; Mura, U. New role for leucyl aminopeptidase in glutathione turnover (2004), Biochem. J., 378, 35-44.
[Donald 2003] Donald, K.M.; Day, A.J.; Smerdon, G.R.; Cross, L.J.; Hawkins, A.J.S. Quantification of gene transcription and enzyme activity for functionally important proteolytic enzymes during early development in the Pacific oyster Crassostrea gigas (2003), Comp. Biochem. Physiol. B, 136, 383-392.
[Gu 2002] Gu, Y.Q.; Walling, L.L. Identification of residues critical for activity of the wound-induced leucine aminopeptidase (LAP-A) of tomato (2002), Eur. J. Biochem., 269, 1630-1640.
[Morty 2002] Morty, R.E.; Morehead, J. Cloning and characterization of a leucyl aminopeptidase from three pathogenic Leishmania species (2002), J. Biol. Chem., 29, 26057-26065.
[Grembecka 2003] Grembecka, J.; Mucha, A.; Cierpicki, T.; Kafarski, P. The most potent organophosphorus inhibitors of leucine aminopeptidase. Structure-based design, chemistry, and activity (2003), J. Med. Chem., 46, 2641-2655.
[Yamazaki 2004] Yamazaki, T.; Akada, T.; Niizeki, O.; Suzuki, T.; Miyashita, H.; Sato, Y. Puromycin-insensitive leucyl-specific aminopeptidase (PILSAP) binds and catalyzes PDK1, allowing VEGF-stimulated activation of S6K for endothelial cell proliferation and angiogenesis (2004), Blood, 104, 2345-2352.
[Dopido 2004] Dopido, R.; Rodriguez, C.; Gomez, T.; Acosta, N.G.; Diaz, M. Isolation and characterization of enterocytes along the intestinal tract of the gilthead seabream (Sparus aurata L.) (2004), Comp. Biochem. Physiol. A, 139, 21-31.
[Pokharel 2006] Pokharel, D.R.; Rai, R.; Kumar, P.; Chaturvedi, C.M.; Rathaur, S. Tissue localization of collagenase and leucine aminopeptidase in the bovine filarial parasite Setaria cervi (2006), Filaria J., 5, DOI:10.1186/1475-2883-5-7.
[Straeter 2004a] Straeter, N.; Lipscomb, W.N. Leucine aminopeptidase (2004), Handbook of Metalloproteins (Messerschmidt, A. ; Huber R. Wieghardt, K. ; Poulos, T. , eds. ) Wiley, 3, 199-207.
[Walling 2004] Walling, L.L. Leucyl aminopeptidase (plant) (2004), Handbook of Proteolytic Enzymes (2nd Edition), 1, 901-905.
[McCarthy 2004] McCarthy, E.; Stack, C.; Donnelly, S.M.; Doyle, S.; Mann, V.H.; Brindley, P.J.; Stewart, M.; Day, T.A.; Maule, A.G.; Dalton, J.P. Leucine aminopeptidase of the human blood flukes, Schistosoma mansoni and Schistosoma japonicum (2004), Int. J. Parasitol., 34, 703-714.
[Fricke 1993] Fricke, B.; Aurich, H. Periplasmic aminopeptidases in Acinetobacter calcoaceticus and Pseudomonas aeruginosa (1993), J. Basic Microbiol., 33, 291-299.
[Cahan 2001] Cahan, R.; Axelrad, I.; Safrin, M.; Ohmann, D.E.; Kessler, E. A secreted aminopeptidase of Pseudomonas aeruginosa (2001), J. Biol. Chem., 276, 43645-43652.
[Russo 2004] Russo, S.; Baumann, U. Crystal structure of a dodecameric tetrahedral-shaped aminopeptidase (2004), J. Biol. Chem., 279, 51275-51281.
[Gardiner 2006] Gardiner, D.L.; Trenholme, K.R.; Skinner-Adams, T.S.; Stack, C.M.; Dalton, J.P. Overexpression of leucyl aminopeptidase in Plasmodium falciparum parasites. Target for the antimalarial activity of bestatin (2006), J. Biol. Chem., 281, 1741-1745.
[Abouel-Nour 2005] Abouel-Nour, M.F.; Lotfy, M.; El-Kady, I.; El-Shahat, M.; Doughty, B.L. Localization of leucine aminopeptidase in the Schistosoma mansoni eggs and in liver tissue from infected mice (2005), J. Egypt. Soc. Parasitol., 35, 147-156.
[Fruci 2006] Fruci, D.; Ferracuti, S.; Limongi, M.Z.; Cunsolo, V.; Giorda, E.; Fraioli, R.; Sibilio, L.; Carroll, O.; Hattori, A.; Van Endert, P.M.; Giacomini, P. Expression of endoplasmic reticulum aminopeptidases in EBV-B cell lines from healthy donors and in leukemia/lymphoma, carcinoma, and melanoma cell lines (2006), J. Immunol., 176, 4869-4879.
[Millership 2002] Millership, J.J.; Chappell, C.; Okhuysen, P.C.; Snowden, K.F. Characterization of aminopeptidase activity from three species of microsporidia: Encephalitozoon cuniculi, Encephalitozoon hellem, and Vittaforma corneae (2002), J. Parasitol., 88, 843-848.
[Pokharel 2008] Pokharel, D.R.; Rathaur, S. Purification and characterization of a leucine aminopeptidase from the bovine filarial parasite Setaria cervi (2008), Acta Trop., 106, 1-8.
[Albrecht 2006] Albrecht, S.; Defoin, A.; Salomon, E.; Tarnus, C.; Wetterholm, A.; Haeggstroem, J.Z. Synthesis and structure activity relationships of novel non-peptidic metallo-aminopeptidase inhibitors (2006), Bioorg. Med. Chem., 14, 7241-7257.
[Rueda 2007] Rueda, E.; Leon, M.; Castaneda, M.; Mendez, A.; Michelangeli, C. Effects of concanavalin A on intestinal brush border enzyme activity in broiler chickens (2007), Br. Poult. Sci., 48, 696-702.
[Korenova 2007] Korenova, M.; Stano, J.; Micieta, K.; Blanarikova, V. Identification and determination of aminopeptidase activities secreted by lemon balm (2007), Chem. Nat. Compd., 43, 201-204.
[Parra 2007] Parra, A.M.; Rosas, A.; Lazo, J.P.; Viana, M.T. Partial characterization of the digestive enzymes of Pacific bluefin tuna Thunnus orientalis under culture conditions (2007), Fish Physiol. Biochem., 33, 223-231.
[Hatta 2006] Hatta, T.; Kazama, K.; Miyoshi, T.; Umemiya, R.; Liao, M.; Inoue, N.; Xuan, X.; Tsuji, N.; Fujisaki, K. Identification and characterisation of a leucine aminopeptidase from the hard tick Haemaphysalis longicornis (2006), Int. J. Parasitol., 36, 1123-1132.
[Stack 2007] Stack, C.M.; Lowther, J.; Cunningham, E.; Donnelly, S.; Gardiner, D.L.; Trenholme, K.R.; Skinner-Adams, T.S.; Teuscher, F.; Grembecka, J.; Mucha, A.; Kafarski, P.; Lua, L.; Bell, A.; Dalton, J.P. Characterization of the Plasmodium falciparum M17 leucyl aminopeptidase. A protease involved in amino acid regulation with potential for antimalarial drug development (2007), J. Biol. Chem., 282, 2069-2080.
[Mishra 2006] Mishra, S.; Dubey, R.S. Inhibition of ribonuclease and protease activities in arsenic exposed rice seedlings: role of proline as enzyme protectant (2006), J. Plant Physiol., 163, 927-936.
[Wu 2008] Wu, G.P.; Cao, M.J.; Chen, Y.; Liu, B.X.; Su, W.J. Leucine aminopeptidase from red sea bream (Pagrus major) skeletal muscle: purification, characterization, cellular location, and tissue distribution (2008), J. Agric. Food Chem., 56, 9653-9660.
[Song 2008] Song, S.M.; Park, J.H.; Kim, J.; Kim, S.I.; Hong, Y.C.; Kong, H.H.; Chung, D.I. Identification and characterization of Paragonimus westermani leucine aminopeptidase (2008), Parasitol. Int., 57, 334-341.
[Alasbahi 2008] Alasbahi, R.; Melzig, M.F. Screening of some Yemeni medicinal plants for inhibitory activity against peptidases (2008), Pharmazie, 63, 86-88.
[Lutfullah 2009] Lutfullah, G.; Azhar, N.; Amin, F.; Khan, Z.; Azim, M.K.; Shouqat, K.; Noor, S.; Ali, R. Structural bioinformatics of Vibrio cholerae aminopeptidase A (PepA) monomer (2009), Protein Pept. Lett., 16, 36-45.
[Huang 2009] Huang, H.; Tanaka, H.; Hammock, B.D.; Morisseau, C. Novel and highly sensitive fluorescent assay for leucine aminopeptidases (2009), Anal. Biochem., 391, 11-16.
[Maric 2009] Maric, S.; Donnelly, S.M.; Robinson, M.W.; Skinner-Adams, T.; Trenholme, K.R.; Gardiner, D.L.; Dalton, J.P.; Stack, C.M.; Lowther, J. The M17 leucine aminopeptidase of the malaria parasite Plasmodium falciparum: importance of active site metal ions in the binding of substrates and inhibitors (2009), Biochemistry, 48, 5435-5439.
[Vujcic 2010] Vujcic, Z.; Loncar, N.; Dojnov, B.; Milovanovic, A.; Vujcic, M.; Bozic, N. Characterisation of leucyl aminopeptidase from Solanum tuberosum tuber (2010), Food Chem., 121, 418-423.
[Laslo 2009] Laslo, A.C.; Ganea, E.; Obinger, C. Refolding of hexameric porcine leucine aminopeptidase using a cationic detergent and dextrin-10 as artificial chaperones (2009), J. Biotechnol., 140, 162-168.
[Rinaldi 2009] Rinaldi, G.; Morales, M.E.; Alrefaei, Y.N.; Cancela, M.; Castillo, E.; Dalton, J.P.; Tort, J.F.; Brindley, P.J. RNA interference targeting leucine aminopeptidase blocks hatching of Schistosoma mansoni eggs (2009), Mol. Biochem. Parasitol., 167, 118-126.
[Jia 2010] Jia, H.; Nishikawa, Y.; Luo, Y.; Yamagishi, J.; Sugimoto, C.; Xuan, X. Characterization of a leucine aminopeptidase from Toxoplasma gondii (2010), Mol. Biochem. Parasitol., 170, 1-6.
[Lee 2010] Lee, J.Y.; Song, S.M.; Seok, J.W.; Jha, B.K.; Han, E.T.; Song, H.O.; Yu, H.S.; Hong, Y.; Kong, H.H.; Chung, D.I. M17 leucine aminopeptidase of the human malaria parasite Plasmodium vivax (2010), Mol. Biochem. Parasitol., 170, 45-48.
[Jia 2009] Jia, H.; Terkawi, M.A.; Aboge, G.O.; Goo, Y.K.; Luo, Y.; Li, Y.; Yamagishi, J.; Nishikawa, Y.; Igarashi, I.; Sugimoto, C.; Fujisaki, K.; Xuan, X. Characterization of a leucine aminopeptidase of Babesia gibsoni (2009), Parasitology, 136, 945-952.
[Yoon 2011] Yoon, H.Y.; Shim, S.H.; Baek, L.J.; Hong, J.I. Small-molecule probe using dual signals to monitor leucine aminopeptidase activity (2011), Bioorg. Med. Chem. Lett., 21, 2403-2405.
[Cadavid-Restrepo 2011] Cadavid-Restrepo, G.; Gastardelo, T.; Faudry, E.; De Almeida, H.; Bastos, I.; Negreiros, R.; Lima, M.; Assump?ß?£o, T.; Almeida, K.; Ragno, M.; Ebel, C.; Ribeiro, B.; Felix, C.; Santana, J. The major leucyl aminopeptidase of Trypanosoma cruzi (LAPTc) assembles into a homohexamer and belongs to the M17 family of metallopeptidases (2011), BMC Biochem., 12, 46.
[Matsushita-Morita 2011] Matsushita-Morita, M.; Tada, S.; Suzuki, S.; Hattori, R.; Marui, J.; Furukawa, I.; Yamagata, Y.; Amano, H.; Ishida, H.; Takeuchi, M.; Kashiwagi, Y.; Kusumoto, K. Overexpression and characterization of an extracellular leucine aminopeptidase from Aspergillus oryzae (2011), Curr. Microbiol., 62, 557-564.
[Premarathne 2010] Premarathne, A.A.; Leung, D.W. Characterization of activity of a potential food-grade leucine aminopeptidase from kiwifruit (2010), Enzyme Res., 2010, 517283.
[Ye 2011] Ye, X.; Ng, T. Purification and characterisation of a leucine aminopeptidase from Lactococcus lactis subsp. lactis cultured in skim milk (2011), Int. Dairy J., 21, 501-503.
[Georgiadou 2010] Georgiadou, D.; Hearn, A.; Evnouchidou, I.; Chroni, A.; Leondiadis, L.; York, I.A.; Rock, K.L.; Stratikos, E. Placental leucine aminopeptidase efficiently generates mature antigenic peptides in vitro but in patterns distinct from endoplasmic reticulum aminopeptidase 1 (2010), J. Immunol., 185, 1584-1592.
[Waditee-Sirisattha 2011] Waditee-Sirisattha, R.; Shibato, J.; Rakwal, R.; Sirisattha, S.; Hattori, A.; Nakano, T.; Takabe, T.; Tsujimoto, M. The Arabidopsis aminopeptidase LAP2 regulates plant growth, leaf longevity and stress response (2011), New Phytol., 191, 958-969.
[Kang 2011] Kang, J.; Ju, H.; Sohn, W.; Na, B. Molecular cloning and characterization of a M17 leucine aminopeptidase of Cryptosporidium parvum (2011), Parasitology, 138, 682-690.
[Boulila-Zoghlami 2011] Boulila-Zoghlami, L.; Gallusci, P.; Holzer, F.M.; Basset, G.J.; Djebali, W.; Chaibi, W.; Walling, L.L.; Brouquisse, R. Up-regulation of leucine aminopeptidase-A in cadmium-treated tomato roots (2011), Planta, 234, 857-863.
[Chen 2011] Chen, S.; Cao, M.; Su, W.; Wu, G. Purification and characterization of a novel leucine aminopeptidase from the earthworm Eisenia foetida (2011), Process Biochem., 46, 1641-1648.
[Maggioli 2011] Maggioli, G.; Acosta, D.; Silveira, F.; Rossi, S.; Giacaman, S.; Basika, T.; Gayo, V.; Rosadilla, D.; Roche, L.; Tort, J.; Carmona, C. The recombinant gut-associated M17 leucine aminopeptidase in combination with different adjuvants confers a high level of protection against Fasciola hepatica infection in sheep (2011), Vaccine, 29, 9057-9063.
[Dura 2005] Dura, M.A.; Receveur-Brechot, V.; Andrieu, J.P.; Ebel, C.; Schoehn, G.; Roussel, A.; Franzetti, B. Characterization of a TET-like aminopeptidase complex from the hyperthermophilic archaeon Pyrococcus horikoshii (2005), Biochemistry, 44, 3477-3486.
[Slutskaya 2012] Slutskaya, E.S.; Bezsudnova, E.Y.; Mardanov, A.V.; Gumerov, V.M.; Rakitina, T.V.; Popov, V.O.; Lipkin, V.M. Characterization of a novel M42 aminopeptidase from crenarchaeon Desulfurococcus kamchatkensis (2012), Dokl. Biochem. Biophys., 442, 30-32.
[Carroll 2013] Carroll, R.K.; Veillard, F.; Gagne, D.T.; Lindenmuth, J.M.; Poreba, M.; Drag, M.; Potempa, J.; Shaw, L.N. The Staphylococcus aureus leucine aminopeptidase is localized to the bacterial cytosol and demonstrates a broad substrate range that extends beyond leucine (2013), Biol. Chem., 394, 791-803.
[Liew 2013] Liew, S.M.; Tay, S.T.; Puthucheary, S.D. Enzymatic and molecular characterisation of leucine aminopeptidase of Burkholderia pseudomallei (2013), BMC Microbiol., 13, 110.
[Changklungmoa 2012] Changklungmoa, N.; Chaithirayanon, K.; Kueakhai, P.; Meemon, K.; Riengrojpitak, S.; Sobhon, P. Molecular cloning and characterization of leucine aminopeptidase from Fasciola gigantica (2012), Exp. Parasitol., 131, 283-291.
[Scranton 2012] Scranton, M.A.; Yee, A.; Park, S.Y.; Walling, L.L. Plant leucine aminopeptidases moonlight as molecular chaperones to alleviate stress-induced damage (2012), J. Biol. Chem., 287, 18408-18417.
[Papakyriakou 2015] Papakyriakou, A.; Zervoudi, E.; Tsoukalidou, S.; Mauvais, F.X.; Sfyroera, G.; Mastellos, D.C.; van Endert, P.; Theodorakis, E.A.; Vourloumis, D.; Stratikos, E. 3,4-diaminobenzoic acid derivatives as inhibitors of the oxytocinase subfamily of m1 aminopeptidases with immune-regulating properties (2015), J. Med. Chem., 58, 1524-1543.
[Hernandez-Moreno 2015] Hernandez-Moreno, A.; Perdomo-Abundez, F.; Perez-Medina Martinez, V.; Luna-Barcenas, G.; Villasenor-Ortega, F.; Perez, N.; Lopez-Morales, C.; Flores-Ortiz, L.; Medina-Rivero, E. Structural and functional characterization of a recombinant leucine aminopeptidase (2015), J. Mol. Catal. B, 113, 39-46.
[Kang 2012] Kang, J.; Ju, H.; Ju, J.; Sohn, W.; Kim, T.; Bahk, Y.; Hong, S.; Na, B. Comparative biochemical and functional properties of two leucine aminopeptidases of Clonorchis sinensis (2012), Mol. Biochem. Parasitol., 182, 17-26.
[Deng 2012] Deng, C.; Sun, J.; Li, X.; Wang, L.; Hu, X.; Wang, X.; Chen, W.; Lv, X.; Liang, C.; Li, W.; Huang, Y.; Li, R.; Wu, Z.; Yu, X.; Xu, J. Molecular identification and characterization of leucine aminopeptidase 2, an excretory-secretory product of Clonorchis sinensis (2012), Mol. Biol. Rep., 39, 9817-9826.
[Jarocki 2015] Jarocki, V.M.; Santos, J.; Tacchi, J.L.; Raymond, B.B.; Deutscher, A.T.; Jenkins, C.; Padula, M.P.; Djordjevic, S.P. MHJ_0461 is a multifunctional leucine aminopeptidase on the surface of Mycoplasma hyopneumoniae (2015), Open biology, 5, 140175.
[Ratnayake 2003] Ratnayake, S.; Selvarkumar, P.; Hayashi, K. A putative proline iminopeptidase of Thermotoga maritima is a leucine aminopeptidase with lysine-p-nitroanilide hydrolyzing activity (2003), Enzyme Microb. Technol., 32, 414-421 .
[Huang 2015] Huang, W.Q.; Zhong, L.F.; Meng, Z.Z.; You, Z.J.; Li, J.Z.; Luo, X.C. The structure and enzyme characteristics of a recombinant leucine aminopeptidase rLap1 from Aspergillus sojae and its application in debittering (2015), Appl. Biochem. Biotechnol., 177, 190-206 .
[Park 2014] Park, H.; Shim, J.S.; Kim, B.S.; Jung, H.J.; Huh, T.L.; Kwon, H.J. Purpurin inhibits adipocyte-derived leucine aminopeptidase and angiogenesis in a zebrafish model (2014), Biochem. Biophys. Res. Commun., 450, 561-567 .
[Zhang 2018a] Zhang, H.; Wang, H.; Liu, R.; Wang, L.; Song, L. Cloning and characterization of a leucine aminopeptidase from Pseudoalteromonas telluritireducens DSM 16098, a strain isolated from hydrothermal vents fluid (2018), Deep-Sea Res. Part I: Oceanogr. Res. Pap., 138, 114-121 .
[Wu 2019] Wu, H.; Jiang, W.; Li, B.; Yang, H.; Zhao, X.; Zhang, H.; Wang, S.; Peng, L.; Wang, L.; Wang, X.; Dai, G.; Fang, C. A new method to evaluate the enzyme-suppressing activity of a leucine aminopeptidase 3 inhibitor (2019), Drug Discov. Ther., 13, 17-21 .
[Zhao 2018] Zhao, T.; Zhang, Y.; Wu, H.; Wang, D.; Chen, Y.; Zhu, M.-J.; Ma, L.Z. Extracellular aminopeptidase modulates biofilm development of Pseudomonas aeruginosa by affecting matrix exopolysaccharide and bacterial cell death (2018), Environ. Microbiol. Rep., 10, 583-593 .
[Maggioli 2018] Maggioli, G.; Rinaldi, G.; Giaudrone, I.; Berasain, P.; Tort, J.F.; Brindley, P.J.; Carmona, C. Expression, purification and characterization of two leucine aminopeptidases of the blood fluke, Schistosoma mansoni (2018), Mol. Biochem. Parasitol., 219, 17-23 .
[Timm 2017] Timm, J.; Valente, M.; Garcixada-Caballero, D.; Wilson, K.; Gonzalez-Pacanowska, D. Structural characterization of acidic M17 leucine aminopeptidases from the TriTryps and evaluation of their role in nutrient starvation in Trypanosoma brucei (2017), mSphere, 2, e00226-17 .
[Lee 2015] Lee, Y.R.; Na, B.K.; Moon, E.K.; Song, S.M.; Joo, S.Y.; Kong, H.H.; Goo, Y.K.; Chung, D.I.; Hong, Y. Essential role for an M17 leucine aminopeptidase in encystation of Acanthamoeba castellanii (2015), PLoS ONE, 10, e0129884 .
[Valencia 2014] Valencia, J.W.; de Sa, M.F.; Jimenez, A.V. Activity of leucine aminopeptidase of Telchin licus licus an important insect pest of sugarcane (2014), Protein Pept. Lett., 21, 535-541 .